RHEA:84587: (2E,4Z,7Z,10Z)-hexadecatetraenoyl-CoA + NADPH + H(+) = (3E,7Z,10Z)-hexadecatrienoyl-CoA + NADP(+)

Left side:
- (2E,4Z,7Z,10Z)-hexadecatetraenoyl-CoA [(2E,4Z,7Z,10Z)-hexadecatetraenoyl-CoA(4−)]: CHEBI:233783; formula C37H54N7O17P3S, charge -4; SMILES CCCCC/C=C\C/C=C\C/C=C\C=C\C(=O)SCCNC(=O)CCNC(=O)[C@H](O)C(C)(C)COP(=O)([O-])OP(=O)([O-])OC[C@H]1O[C@@H](n2cnc3c(N)ncnc32)[C@H](O)[C@@H]1OP(=O)([O-])[O-]
- NADPH [NADPH(4−)]: CHEBI:57783; formula C21H26N7O17P3, charge -4; SMILES NC(=O)C1=CN([C@@H]2O[C@H](COP(=O)([O-])OP(=O)([O-])OC[C@H]3O[C@@H](n4cnc5c(N)ncnc54)[C@H](OP(=O)([O-])[O-])[C@@H]3O)[C@@H](O)[C@H]2O)C=CC1
- H(+) [hydron]: CHEBI:15378; formula H, charge 1; SMILES [H+]
Right side:
- (3E,7Z,10Z)-hexadecatrienoyl-CoA [(3E,7Z,10Z)-hexadecatrienoyl-CoA(4−)]: CHEBI:233784; formula C37H56N7O17P3S, charge -4; SMILES CCCCC/C=C\C/C=C\CC/C=C/CC(=O)SCCNC(=O)CCNC(=O)[C@H](O)C(C)(C)COP(=O)([O-])OP(=O)([O-])OC[C@H]1O[C@@H](n2cnc3c(N)ncnc32)[C@H](O)[C@@H]1OP(=O)([O-])[O-]
- NADP(+) [NADP(3−)]: CHEBI:58349; formula C21H25N7O17P3, charge -3; SMILES NC(=O)c1ccc[n+]([C@@H]2O[C@H](COP(=O)([O-])OP(=O)([O-])OC[C@H]3O[C@@H](n4cnc5c(N)ncnc54)[C@H](OP(=O)([O-])[O-])[C@@H]3O)[C@@H](O)[C@H]2O)c1
Reaction SMILES (left to right): CCCCC/C=C\C/C=C\C/C=C\C=C\C(=O)SCCNC(=O)CCNC(=O)[C@H](O)C(C)(C)COP(=O)([O-])OP(=O)([O-])OC[C@H]1O[C@@H](N2C=NC3=C2N=CN=C3N)[C@H](O)[C@@H]1OP(=O)([O-])[O-].NC(=O)C1=CN([C@@H]2O[C@H](COP(=O)([O-])OP(=O)([O-])OC[C@H]3O[C@@H](N4C=NC5=C4N=CN=C5N)[C@H](OP(=O)([O-])[O-])[C@@H]3O)[C@@H](O)[C@H]2O)C=CC1.[H+]>>CCCCC/C=C\C/C=C\CC/C=C/CC(=O)SCCNC(=O)CCNC(=O)[C@H](O)C(C)(C)COP(=O)([O-])OP(=O)([O-])OC[C@H]1O[C@@H](N2C=NC3=C2N=CN=C3N)[C@H](O)[C@@H]1OP(=O)([O-])[O-].NC(=O)C1=CC=C[N+]([C@@H]2O[C@H](COP(=O)([O-])OP(=O)([O-])OC[C@H]3O[C@@H](N4C=NC5=C4N=CN=C5N)[C@H](OP(=O)([O-])[O-])[C@@H]3O)[C@@H](O)[C@H]2O)=C1
Status: preliminary, chemically balanced.
Comment: Inferred from experimental evidence in parent RHEA:61892.
Specific form of: a (2E,4Z)-dienoyl-CoA + NADPH + H(+) = a 4,5-saturated-(3E)-enoyl-CoA + NADP(+) (RHEA:61892)

Enzymes curated in Swiss-Prot (3 proteins, 3 organisms):
- Homo sapiens (Human): DECR1, 2,4-dienoyl-CoA reductase [(3E)-enoyl-CoA-producing], mitochondrial (Q16698; physiological direction left-to-right; curator inference; PMID:15531764, PMID:26474213)
- Mus musculus (Mouse): Decr1, 2,4-dienoyl-CoA reductase [(3E)-enoyl-CoA-producing], mitochondrial (Q9CQ62; physiological direction left-to-right; by similarity)
- Rattus norvegicus (Rat): Decr1, 2,4-dienoyl-CoA reductase [(3E)-enoyl-CoA-producing], mitochondrial (Q64591; physiological direction left-to-right; by similarity)

Literature: PMID:26474213, PMID:35951481
